Chorismate biosynthesis in Legionella pneumophila subsp. pneumophila (strain Philadelphia 1 / ATCC 33152 / DSM 7513)

Class: Metabolic intermediate biosynthesis

Sub-pathway: chorismate from D-erythrose 4-phosphate and phosphoenolpyruvate
Step 2 of 7: 3-dehydroquinate synthase, gene aroB (lpg0933), UniProt Q5ZX00, EC 4.2.3.4
  7-phospho-2-dehydro-3-deoxy-D-arabino-heptonate = 3-dehydroquinate + phosphate [RHEA:21968]
  Cofactors: Co(2+), Zn(2+), NAD(+)
  Location: Cytoplasm
  Function: Catalyzes the conversion of 3-deoxy-D-arabino-heptulosonate 7-phosphate (DAHP) to dehydroquinate (DHQ).
  Evidence for the pathway: by sequence model
Step 3 of 7: 3-dehydroquinate dehydratase, gene aroQ (lpg0464), UniProt Q5ZYA8, EC 4.2.1.10
  3-dehydroquinate = 3-dehydroshikimate + H2O [RHEA:21096]
  Function: Catalyzes a trans-dehydration via an enolate intermediate.
  Evidence for the pathway: by sequence model
Step 4 of 7: Shikimate dehydrogenase (NADP(+)), gene aroE (lpg2808), UniProt Q5ZRS2, EC 1.1.1.25
  shikimate + NADP(+) = 3-dehydroshikimate + NADPH + H(+) [RHEA:17737]
  Function: Involved in the biosynthesis of the chorismate, which leads to the biosynthesis of aromatic amino acids. Catalyzes the reversible NADPH linked reduction of 3-dehydroshikimate (DHSA) to yield shikimate (SA).
  Evidence for the pathway: by sequence model
Step 5 of 7: Shikimate kinase, gene aroK (lpg0932), UniProt Q5ZX01, EC 2.7.1.71
  shikimate + ATP = 3-phosphoshikimate + ADP + H(+) [RHEA:13121]
  Cofactors: Mg(2+)
  Location: Cytoplasm
  Function: Catalyzes the specific phosphorylation of the 3-hydroxyl group of shikimic acid using ATP as a cosubstrate.
  Evidence for the pathway: by sequence model
Step 6 of 7: 3-phosphoshikimate 1-carboxyvinyltransferase, gene aroA (lpg1419), UniProt Q5ZVM1, EC 2.5.1.19
  3-phosphoshikimate + phosphoenolpyruvate => 5-O-(1-carboxyvinyl)-3-phosphoshikimate + phosphate [RHEA:21256]
  Location: Cytoplasm
  Function: Catalyzes the transfer of the enolpyruvyl moiety of phosphoenolpyruvate (PEP) to the 5-hydroxyl of shikimate-3-phosphate (S3P) to produce enolpyruvyl shikimate-3-phosphate and inorganic phosphate.
  Evidence for the pathway: by sequence model
Step 7 of 7: Chorismate synthase, gene aroC (lpg2303), UniProt Q5ZT62, EC 4.2.3.5
  5-O-(1-carboxyvinyl)-3-phosphoshikimate = chorismate + phosphate [RHEA:21020]
  Cofactors: FMNH2
  Function: Catalyzes the anti-1,4-elimination of the C-3 phosphate and the C-6 proR hydrogen from 5-enolpyruvylshikimate-3-phosphate (EPSP) to yield chorismate, which is the branch point compound that serves as the starting substrate for the three terminal pathways of aromatic amino acid biosynthesis. This reaction introduces a second double bond into the aromatic ring system.
  Evidence for the pathway: by sequence model
